Relations of Homo sapiens FAM170A in Comparative Toxicogenomics Database, through Pathway Commons

FAM170A is affected by Resveratrol [PMID 23557933]; benzo[a]pyrene [PMID 27901495]; valproic acid [PMID 29154799].